Protein complexes predicted from mass spectrometry experiments, hu.MAP 3.0, confidence level 6 of 6 (1 is the highest)
Organism: Homo sapiens

Complex 13282.1: RPS6KA2, RPS6KA1, PHKG1, IRGC
Complex 13283.1: HMGB3, EDF1, KDM4B, DNMT1, FAM50A, ZBTB6, LRRC47, TACO1, RTF2, API5, FAM50B
Complex 13284.1: FAM171A1, TMEM74, IL1RAP, ADAM22
Complex 13285.1: CYP1A1, CPOX, PTBP2
Complex 13286.1: DCST1, LSMEM2, MOSPD2
Complex 13287.1: DDTL, MNT, MLXIP, MLXIPL, MLX
Complex 13288.1: SSNA1, LCA5
Complex 13289.1: TAFA3, NUDCD1, PRMT7
Complex 13290.1: VEGFA, FLT1, VEGFB, GBGT1
Complex 13291.1: WNT7A, WNT4, WNT7B, WLS
Complex 13292.1: ANTXR2, CD81, ACTG2, CAPS, DNAJC14, GDPD5, IGSF8, TRIM15, SLC7A7
Complex 13293.1: MBL2, UBE2J2, TPK1
Complex 13294.1: AHSA1, MLLT11, MGARP, MAP6, STK33, DMAC2, PPP6R1, YTHDF2
Complex 13295.1: TSKU, L3HYPDH, DNAJC15
Complex 13296.1: OR1E1, TLR1, MUCL1, TLR6
Complex 13297.1: SH3BP5, RAB2A, RAB11A, RAB11B, WDR44, RAB11FIP1, RAB11FIP2, SH3BP5L, MMAB, BICD1
Complex 13298.1: SV2C, OR2G6, MINDY1
Complex 13299.1: ZNF316, ZNF749, ZNF17, PTX3, FBLN2, EFEMP1, ZNF273, LTBP2, ZNF791, ZNF260, ZNF628, ZKSCAN2, ZNF497, ZNF627, ZNF664, ZNF709, ZNF526, ZNF669, ZNF775, ZNF594, OR52B2, ZNF607, ZNF251, ZNF696
Complex 13300.1: TFAM, EIF1AD, SCLY
Complex 13301.1: ADAM23, ADAM11, IGFL3, CISD1
Complex 13302.1: CASTOR2, SESN2, CASTOR1, WDR24, MIOS
Complex 13303.1: ESPN, C6orf132, BAIAP2L1
Complex 13304.1: MB, SCARB2, NEUROG1
Complex 13305.1: TSPOAP1, CARD19, CD244
Complex 13306.1: NBN, CFAP161
Complex 13307.1: ALDH2, ALDH6A1, ALDH8A1
Complex 13308.1: GRIA3, GRIA4
Complex 13309.1: NADSYN1, CHIC2
Complex 13310.1: USP8, KIF23, MIX23, SH3D19, MICAL3, MICALL2, SHCBP1, ZNF563, RACGAP1, ASIC5, CD2AP
Complex 13311.1: GAPDHS, DCUN1D3, PCDHGC3
Complex 13312.1: TPD52L2, GRIN3B, TPD52, TPD52L1, GRIN3A, TPD52L3, C19orf44
Complex 13313.1: NFX1, MAP3K1, CEP85, ZNF420, HELZ2, PURG
Complex 13314.1: APOC2, XAGE3, RNPEPL1
Complex 13315.1: PTPN5, ZNF547
Complex 13316.1: ARMH3, SMG1, C3orf18
Complex 13317.1: NXPH1, LRIT3, GPR107
Complex 13318.1: MOCS2, CRYBB1
Complex 13319.1: ZP2, PLPPR2
Complex 13320.1: SARM1, RTTN, SEC14L1, RADIL, VSIR, BRF2, HCST
Complex 13321.1: UBE2D1, GREB1, URGCP
